A KEGG ortholog group

Functional classification
- KEGG Orthology (KO) > Brite Hierarchies > Protein families: metabolism > Peptidases and inhibitors
- Enzymes > 3. Hydrolases > 3.4  Acting on peptide bonds (peptidases) > 3.4.21  Serine endopeptidases > 3.4.21.81  this ortholog
- Peptidases and inhibitors > Serine peptidases > Family S1: chymotrypsin family

This ortholog is streptogrisin B.
KEGG ortholog K18545
Symbol: sprB
EC: 3.4.21.81

References
- Henderson G et al. Characterization and structure of genes for proteases A and B from Streptomyces griseus. J Bacteriol 169:3778-84 (1987) PMID:3112129
